Pathway figure: Glycocode model: 3-OST-5 and 3-OST-6 regulate distinct cell signaling pathways for ciliogenesis and cilia motility
Paper: Differential roles for 3-OSTs in the regulation of cilia length and motility. Judith M. Neugebauer, et al. Development. 2013 Sep 15;140(18):3892-3902. PMC3754482, F6
Text mining of the figure suggests these Homo sapiens genes: FGF8, FGFR1, KIF3B, RFX2

Caption: Glycocode model: 3-OST-5 and 3-OST-6 regulate distinct cell signaling pathways for ciliogenesis and cilia motility. Schematic of glycocode regulation of cilia length and cilia motility. 3-OST-5 and FGF pathway perturbations have the same downstream molecular and short cilia phenotypes, and display dose-dependent genetic interactions. Therefore, we propose that 3-OST-5 generates a glycocode (blue) on HS chains on proteoglycans (indicated by HSPGs) that modulates interactions of FGF ligands (for example, Fgf8 and Fgf24) and Fgfr1 at the cell surface. It is important to note that the modifications can be on the same HSPG core protein (as shown HSPG for simplicity) or multiple different HSPGs in the same cell. This interaction activates downstream ciliogenic transcription factors including foxj1a and rfx2 for normal length KV cilia. By contrast, 3-OST-6 generates a different glycocode (green) that modulates a distinct pathway regulating kif3b expression, dynein arms and cilia motility.
